Regulator: DHX33 (DEAH-box helicase 33)
Species: Homo sapiens
Database: CollecTRI2
Regulator class: candidate transcription cofactor
Content: signed links from curated resources and from text mining of abstracts (ExTRI2); counts in brackets are statements of an increase or a decrease

Activated targets (5):
- PLAU (plasminogen activator, urokinase): ExTRI2; PMID 28498893
- MMP9 (matrix metallopeptidase 9): ExTRI2; PMID 28498893
- MMP14 (matrix metallopeptidase 14): ExTRI2; PMID 28498893
- BCL2 (BCL2 apoptosis regulator): ExTRI2 (3 up, 0 down); PMID 31182639
- IRF3 (interferon regulatory factor 3): ExTRI2; PMID 24037184

Targets with no sign in the literature, given a positive sign by the database's default rules (5):
- E2F1 (E2F transcription factor 1): ExTRI2; PMID 27601587
- LDHA (lactate dehydrogenase A): ExTRI2; PMID 32617965
- PCNA (proliferating cell nuclear antigen): ExTRI2; PMID 27601587
- PDK1 (pyruvate dehydrogenase kinase 1): ExTRI2; PMID 32617965
- PKM (pyruvate kinase M1/2): ExTRI2; PMID 32617965
